Text mining of the figure suggests these Homo sapiens genes: NELFCD, IL23A, PIK3R5, PIK3CB, PIK3R6, PIK3CD, PIK3R3, PIK3CG, PIK3CA, PIK3R4

Caption: Multiple effects of ER-819762 on pro-inflammatory responses. Blue lines indicate the multiple steps at which ER-819762 was observed to exert an immunosuppressive effect in our studies. During infection or under conditions of chronic autoimmune inflammation, exogenous pathogen-associated molecular pattern stimuli (PAMPs) and/or endogenous danger-associated molecular pattern stimuli (DAMPs) drive immune cell activation in conjunction with antigen. In the case of Toll-like receptors, this signalling synergizes with the prostaglandin E2 (PGE2)-activated EP4 receptor signalling pathway to enhance IL-23 production by dendritic cells (DCs). EP4 receptor signalling in naïve T cells promotes their differentiation into Th1 effector cells via the phosphatidylinositol 3-kinase (PI3K) pathway, whereas EP4 receptor signalling promotes the expansion of Th17 effector cells via the cyclic AMP pathway. ER-819762 blocks EP4 receptor-enhanced Th1 differentiation and suppresses Th17 function both indirectly, by reducing DC IL-23 production and, as a consequence, Th17 survival, and directly by suppressing EP4 receptor-enhanced Th17 expansion and/or IL-17 production. However, it is unknown if these actions of the EP4 receptor antagonist can completely account for suppression of disease in the animal models, and other mechanisms are possible in addition.
Paper: A novel antagonist of the prostaglandin E2 EP4 receptor inhibits Th1 differentiation and Th17 expansion and is orally active in arthritis models. Q Chen, et al. Br J Pharmacol. 2010 May;160(2):292-310. PMC2874852, F9
Pathway figure: Multiple effects of ER-819762 on pro-inflammatory responses
